Organism: Porphyromonas gingivalis (strain ATCC 33277 / DSM 20709 / CIP 103683 / JCM 12257 / NCTC 11834 / 2561)

Sub-pathway: (R)-pantoate from 3-methyl-2-oxobutanoate
Step 1 of 2: 3-methyl-2-oxobutanoate hydroxymethyltransferase, gene panB (PGN_0634), UniProt B2RIF8, EC 2.1.2.11
  (6R)-5,10-methylene-5,6,7,8-tetrahydrofolate + 3-methyl-2-oxobutanoate + H2O = 2-dehydropantoate + (6S)-5,6,7,8-tetrahydrofolate [RHEA:11824]
  Cofactors: Mg(2+)
  Location: Cytoplasm
  Evidence for the pathway: by sequence model

Sub-pathway: beta-alanine from L-aspartate
Step 1 of 1: Aspartate 1-decarboxylase, gene panD (PGN_1204), UniProt B2RK28, EC 4.1.1.11
  L-aspartate + H(+) = beta-alanine + CO2 [RHEA:19497]
  Cofactors: pyruvate
  Location: Cytoplasm
  Evidence for the pathway: by sequence model

Sub-pathway: (R)-pantothenate from (R)-pantoate and beta-alanine
Step 1 of 1: Pantothenate synthetase, gene panC (PGN_1492), UniProt B2RKW6, EC 6.3.2.1
  (R)-pantoate + beta-alanine + ATP = (R)-pantothenate + AMP + diphosphate + H(+) [RHEA:10912]
  Location: Cytoplasm
  Function: Catalyzes the condensation of pantoate with beta-alanine in an ATP-dependent reaction via a pantoyl-adenylate intermediate.
  Evidence for the pathway: by sequence model

Pathway: (R)-pantothenate biosynthesis (cofactor biosynthesis) in Porphyromonas gingivalis (strain ATCC 33277 / DSM 20709 / CIP 103683 / JCM 12257 / NCTC 11834 / 2561).
